Category: Pathological accumulation of air in tissues
Organism: Homo sapiens
Source: DisGeNet, disease

Members (12):
ABCA3, APOE, CEBPA, FBLN5, KL, NFE2L2, NOS2, PPP2R2A, PPP2R2C, PPP2R5A, SERPINA1, TP53